Type: chemical
Organism: Homo sapiens

Targets:
1. [this chemical] down-regulates MYLK by chemical inhibition. Other
2. [this chemical] down-regulates PI3K (complex) by chemical inhibition. PMID 7503989, PMID 8162590
3. [this chemical] down-regulates PIK3C3 by chemical inhibition. PMID 22253445
4. [this chemical] down-regulates PIK3CA by chemical inhibition. PMID 7503989, PMID 8162590

Regulator: wortmannin
Identifier: CHEBI:52289